Reaction: H2O + Gly-Phe <-> Glycine + Phenylalanine (SABIO-RK)

Lactococcus lactis subsp. cremoris: Dipeptidases (EC 3.4.13), pepV (Q84BV1). Source: Characterization and kinetic analysis of enzyme-substrate recognition by three recombinant lactococcal PepVs (PMID 16962986).
  H2O + Gly-Phe => Phenylalanine + Glycine; rate law Michaelis-Menten; recombinant; pH 7.5, 37 °C; kcat 520 ± 25 s^-1, Km(Gly-Phe) 0.00458 ± 0.0005 M, kcat/Km(Gly-Phe) 1.13e+05 M^-1 s^-1
Lactococcus lactis subsp. hordniae: Dipeptidases (EC 3.4.13), pepV (Q84BU9). Source: Characterization and kinetic analysis of enzyme-substrate recognition by three recombinant lactococcal PepVs (PMID 16962986).
  H2O + Gly-Phe => Phenylalanine + Glycine; rate law Michaelis-Menten; recombinant; pH 7.5, 37 °C; Km(Gly-Phe) 0.00598 ± 0.00082 M, kcat/Km(Gly-Phe) 1.12e+05 M^-1 s^-1, kcat 671 ± 46 s^-1
Lactococcus lactis subsp. lactis bv. Diacetylactis: Dipeptidases (EC 3.4.13), pepV (Q83U23). Source: Characterization and kinetic analysis of enzyme-substrate recognition by three recombinant lactococcal PepVs (PMID 16962986).
  H2O + Gly-Phe => Phenylalanine + Glycine; rate law Michaelis-Menten; recombinant; pH 7.5, 37 °C; kcat 567 ± 23 s^-1, kcat/Km(Gly-Phe) 8.7e+04 M^-1 s^-1, Km(Gly-Phe) 0.00652 ± 0.00048 M